Relations of Homo sapiens AGL in KEGG, through Pathway Commons
The pairs below are inferred automatically from reactions and complexes. Any citations are for those, not for the pair itself.

AGL catalyses a step that follows the step catalysed by GALM; GLA.
AGL catalyses a step that precedes the step catalysed by GALM.